Regulation of divisome activity by stress and nutritional status
Splitsville: structural and functional insights into the dynamic bacterial Z ring. Daniel P. Haeusser, et al. Nat Rev Microbiol. ;14(5):305-319. PMC5290750, F5

Regulation of divisome activity by stress and nutritional status. (A) The evolutionarily divergent B. subtilis and E. coli each use unrelated glucosyltransferases to coordinate growth rate with cell division through a metabolic determinant: levels of UDP-glucose ,,. For B. subtilis (left), high levels of UDP-glucose during nutrient-rich growth permits UgtP synthesize the diglucosyl-diacylglycerol (Di-glc-DAG) anchor for lipoteichoic acid (LTA), an anionic polymer that is a major component of the Gram-positive cell wall. Additionally some UDP-glucose-bound UgtP interacts with FtsZ and inhibits FtsZ assembly through an uncertain mechanism, delaying division until cells have reached appropriate size for their rapid growth rate. In the absence of UDP-glucose substrate, UgtP is sequestered from FtsZ in cytoplasmic puncta. For E. coli (right), OpgH is a sugar transferase involved in synthesis of osmoregulated periplasmic glucans (OPGs). As with its functional counterpart in Bacillus, OpgH inhibits FtsZ ring formation in a UDP-glucose-dependent manner, likely through sequestration of FtsZ monomers. Although OpgH also only seems to interact with FtsZ during nutrient-rich growth conditions, it does so independently of UDP-glucose, suggesting the existence of other metabolic determinants for this coordination in E. coli. (Modified with permission from ref. ). (B) Enzymes and intermediates involved in glycolysis and the TCA cycle (left) also play a role in B. subtilis cell division . Loss of the pyk gene encoding pyruvate kinase suppresses division defects of a temperature sensitive ftsZ allele under non-permissive conditions (upper & mid, right). In the cell (lower right), binding of pyruvate substrate by the E1alpha subunit (encoded by pdhA) of pyruvate dehydrogenase permits localization of the enzyme/substrate complex to the bacterial nucleoid. E1alpha subunits unable to bind pyruvate substrate (such as in a pyk-null mutant) no longer associate with the nucleoid. (C) A simplification of the highly complex integrated genetic circuit in Caulobacter crescenus linking cell division with metabolism and DNA replication ,. Active GdhZ promotes FtsZ disassembly through stimulation of GTP hydrolysis by FtsZ and through its catalysis of glutamate catabolism into alpha-ketoglutarate provides NADH substrate for KidO, which in turn also can inhibit FtsZ assembly through an unknown mechanism. KidO stimulates the kinase activity of DivJ, which leads to a signal transduction pathway leading through multiple mechanisms to inhibition of the activity of CtrA, a master regulator of both cell division and DNA replication timing in C. crescentus. Activated DivJ additionally feeds back on this circuit to inhibit KidO and GdhZ through proteolytic control governed by ClpXP (not shown).

Text mining of the figure suggests these Homo sapiens genes: PHKA2, LTA, TNFRSF11B, VCAN
